# Root cap, root

Organism: Zea mays
Source: GreenCells
Tissue: root

Published markers (32):
- Zm00001d001789: ZmGMPase; https://pubmed.ncbi.nlm.nih.gov/33964211/
- Zm00001d004725: Zm109; https://doi.org/10.1016/j.cj.2022.02.004
- Zm00001d004728: grp4; PCMDB
- Zm00001d004730: ZmGRP6; https://doi.org/10.1016/j.cj.2022.02.004
- Zm00001d007973: FUTL8; https://www.nature.com/articles/s41598-020-67782-0
- Zm00001d008489: lrk1; PCMDB
- Zm00001d010987: rap2; PCMDB
- Zm00001d013402: phyA2; https://doi.org/10.1016/j.cj.2022.02.004
- Zm00001d014100:  -; PCMDB
- Zm00001d017095:  -; PCMDB
- Zm00001d017249: amt2; PCMDB
- Zm00001d022090:  -; PCMDB
- Zm00001d023529: aasr1; PCMDB
- Zm00001d025346:  -; PCMDB
- Zm00001d025547 : fucosyltransferase 7; https://www.nature.com/articles/s41598-020-67782-0
- Zm00001d025831: amt1; PCMDB
- Zm00001d026177: por2; PCMDB
- Zm00001d027679: rtcs1; PCMDB
- Zm00001d030121: rth6; PCMDB
- Zm00001d031909: zrp2; PCMDB
- Zm00001d033862: acs6; PCMDB
- Zm00001d037029: NACTF116; https://pubmed.ncbi.nlm.nih.gov/33964211/
- Zm00001d037569:  -; PCMDB
- Zm00001d038073:  -; PCMDB
- Zm00001d038074:  -; PCMDB
- Zm00001d038806: Hsp101; https://www.ncbi.nlm.nih.gov/pmc/articles/PMC129251/
- Zm00001d041984: ZmRCP1; https://doi.org/10.1016/j.cj.2022.02.004
- Zm00001d045046: ptf1; PCMDB
- Zm00001d047117:  -; PCMDB
- Zm00001d050649:  -; PCMDB
- Zm00001d052527: RCP2; https://pubmed.ncbi.nlm.nih.gov/33964211/
- Zm00001d054057: nrt2; PCMDB
